MNXR170125: N-acetyl-D-muramate 6-phosphate phosphohydrolase

Reaction: N-acetyl-beta-D-muramate 6-phosphate (MNXM1104008) + H2O (WATER) = N-acetyl-D-muramate (MNXM732758) + phosphate (MNXM9)
Mass and charge balanced.
Compounds:
- N-acetyl-beta-D-muramate 6-phosphate (MNXM1104008; chebi:58721), C11H17NO11P, charge -3, SMILES CC(=O)N[C@@H]1[C@@H](O[C@H](C)C(=O)[O-])[C@H](O)[C@@H](COP(=O)([O-])[O-])O[C@H]1O
- H2O (WATER; mnx:WATER), H2O, charge 0, SMILES [H]O[H]
- N-acetyl-D-muramate (MNXM732758; chebi:28881), C11H18NO8, charge -1, SMILES CC(=O)N[C@H]1C(O)O[C@H](CO)[C@@H](O)[C@@H]1O[C@H](C)C(=O)[O-]
- phosphate (MNXM9; chebi:43474), HO4P, charge -2, SMILES [H]OP(=O)([O-])[O-]
EC numbers: 3.1.3.105 (N-acetyl-D-muramate 6-phosphate phosphatase)

The same reaction in each source database:
- KEGG R11785 (N-acetyl-D-muramate 6-phosphate phosphohydrolase): N-Acetylmuramic acid 6-phosphate + H2O <=> N-Acetylmuramate + Orthophosphate
- MetaCyc RXN-18659: N-acetyl-D-muramate 6-phosphate + H2O => N-acetyl-D-muramate + phosphate
- Rhea 53728: N-acetyl-D-muramate 6-phosphate + H2O = N-acetyl-D-muramate + phosphate
- ModelSEED rxn43974: H2O + N-Acetyl-beta-muramate 6-phosphate = Phosphate + N-Acetylmuramate
